SynGO synapse annotation of Nrp2
Organism: Mus musculus
Type: Gene Ontology causal activity model
Rationale: Fig. 5D and E, the double immunostaining showed colocalization of NrCAM (green) and Npn-2 (red) at numerous puncta (arrows) in confocal images of V1, layer 4 (P21) and dendritic spine puncta of pyramidal cells in V1, layer 4 (P21), labeled with EGFP by in utero electroporation and EGFP-positive, were labeled for both NrCAM and Npn2. Literal: "Double immunofluorescence staining showed colocalization of NrCAM and Npn-2 at numerous puncta in confocal images of mouse brain (P21) in sections of V1, layer 4, consistent with association studies in COS-7 cells (Fig. 5D). It was reported that Npn-2 colocalizes with PSD-95. In Figure 1C, NrCAM staining of puncta in V1, layer 4 (P21) overlapped with the postsynaptic marker PSD-95, while pyramidal cells labeled with EGFP by in utero electroporation showed punctate labeling at the tip of spines for both NrCAM and Npn2 (Fig. 5E). 9/11/2017 Pim - Based on the known transmembrane topology of the protein, the "integral component of ... membrane" term was chosen.. Experimental description: Immunostaining is performed in mice brain electroporated in utero with EGFP cDNA. Literal form M&M: "Immunostaining and EGFP expression. Mice were anesthetized with 1.25% Avertin and transcardially perfused with 0.9% heparin saline, followed by 4% PFA in PBS, and brains were removed at E16.5, P21, P27, or P60."
Gene products: Nrp2

Annotated activities:
1. activity of Nrp2 [confocal microscopy, immunodetection assay: PMID 25143608]
   occurs in: postsynaptic membrane (part of glutamatergic synapse (part of cerebral cortex)) [PMID 25143608]